NRP1
Type: protein
Organism: Homo sapiens
Identifier: O14786
Protein name: Neuropilin-1

Targets:
NRP1 is a component of CoV2 spike protein-NRP1 (complex). other
NRP1 increases the expression of PHACTR1 by transcriptional regulation (indirect). PMID 21939755